Pattern recognition receptor signaling by palmitoylation
Regulation of pattern recognition receptor signaling by palmitoylation. Xiaocui Li, et al. iScience. 2025 Feb 21;28(2). PMC11772949, F6

Control of the downstream NF-κB and MAPK signaling pathways of PRRs mediated by protein palmitoylationTLRs (without TLR3) are located on the membrane and endosomes can activate the adaptor protein Myd88 to activate the NF-κB and MAPK signaling pathways. Similar to TLRs, cytosolic DNA sensors, NLRs, and the components of RLRs, including NOD1 and NOD2, also could sensitize NF-κB signaling. During NF-κB signaling, p65, IκB-α, IκB-β, and IKK-β can be palmitoylated. The palmitoylation of CDC42 at Cys186 facilitates NF-κB signaling activation. TNFR1 palmitoylation at Cys248 inhibits NF-κB signaling. However, APT2 can suppress TNFR1 palmitoylation to promote signaling activation in NF-κB signaling. In addition, Myd88 palmitoylation mediated by the activation of CD36 with PA can sensitize NF-κB signaling. In MAPK signaling, ERK1, ERK2, JNK2, and JNK3 can be directly palmitoylated. Although it is unknown whether p38 MAPK proteins can be directly palmitoylated, the palmitoylation inhibitor 2-BP can inhibit p38 MAPK signaling activation. In addition, the palmitoylation site of ERK1 is Cys271, and ERK2 palmitoylation site is Cys254. Moreover, multiple ZDHHCs are beneficial for palmitoylation of ERK1/2. In contrast, APT2 depalmitoylates ERK1/2. The interaction of RAB27B with ZDHHC9 contributes to MRAS palmitoylation to activate ERK signaling. However, hPAR2 palmitoylation at Cys361 represses ERK signaling. CD36 palmitoylation in hepatocytes facilitates JNK signaling activation. In adipocytes, CD36 palmitoylation is promoted by ZDHHC5 and ZDHHC7 but inhibited by APT1, which facilitates the activation of ERK signaling. PA: palmitic acid

Text mining of the figure suggests these Homo sapiens genes: TNF, MYD88, CD36, ZDHHC15, ZDHHC20, CDC42, NOD1, MAVS, CGAS, ZDHHC7, ZDHHC5, ZDHHC9, RAB27B, NRAS
